Relations of Homo sapiens MYH6 in Comparative Toxicogenomics Database, through Pathway Commons
This database curates links between chemicals and genes. Its gene-to-gene pairs are inferred by rule, often only because both genes are linked to the same chemical, so the cited papers may not show a direct effect.

MYH6 has its state changed by CXCL8 [PMID 25435355, 28238931]; HSPA1A [PMID 25435355, 31730894].
MYH6 is affected by 17beta-estradiol [PMID 16474171]; Arsenic Trioxide [PMID 20458559]; N(alpha)-methyl-L-tryptophan [PMID 31054353]; Zinc deficiency [PMID 18356318]; aflatoxin B1 [PMID 30157460]; all-trans-retinoic acid [PMID 23284745]; benzo[a]pyrene [PMID 25435355, 27901495]; bisphenol A [PMID 16474171, 24586524, 25181051, 26322593, 27178563, 31830493 and 2 more]; butanal [PMID 26079696]; daunorubicin [PMID 24853142, 26537877, 27090888, 28940058]; dexamethasone [PMID 34742744]; doxorubicin [PMID 19915844, 22666520, 24853142, 26537877, 28940058, 29803840 and 1 more]; folic acid [PMID 21867686, 34742744]; genistein [PMID 16474171, 21810550, 32186404]; methylarsonous acid [PMID 24625837]; mitoxantrone [PMID 26537877, 28940058]; polychlorobiphenyl [PMID 16474171]; ribavirin [PMID 32112805]; rifampicin [PMID 24552687]; sunitinib [PMID 31533062]; triclosan [PMID 28940058, 30510588]; valproic acid [PMID 29154799, 34537371, 34742744].